Pathway figure: Proposed biosynthetic pathway of mildiomycin
Paper: Positive regulation of a LuxR family protein, MilO, in mildiomycin biosynthesis. Zhiyu Li, et al. Appl Environ Microbiol. 2025 Jan;91(1). PMC11784345, F1

Caption: Proposed biosynthetic pathway of mildiomycin. CMP, cytidine 5′-monophosphate. HM-CMP, 5-hydroxymethyl CMP. HMC, 5-hydroxymethylcytosine. HM-CGA, 5-hydroxymethyl cytosylglucuronic acid. MilA, CMP 5-hydroxymethylase. MilB, nucleotide hydrolase. MilC, cytosylglucuronic acid/hydroxymethyl cytosylglucuronic acid synthase. MilD, putative degT/dnrJ/eryC1/strS aminotransferase. MilG, putative cytosylglucuronate decarboxylase. MilM, putative pyridoxal phosphate–dependent arginine oxidases. MilN, putative dihydrodipicolinate synthetase. MilI, putative acyl carrier protein. MilH, putative tRNA-dependent aminoacyltransferase. The solid arrows represent reactions that have been elucidated, and the dashed arrows indicate proposed reactions. The changing groups are indicated in different colors. The shunt product compound 1 is highlighted in a yellow rectangle
